Pathway figure: Integration of redox signaling
Paper: Redox Regulation of Cell Survival. Dunyaporn Trachootham, et al. Antioxid Redox Signal. 2008 Aug;10(8):1343-1374. PMC2932530, F11
Candidate Homo sapiens genes, from OCR of the figure and alias matching: AKT1, AKT2, AKT3, PIK3CA, PIK3CB, PIK3CD, PIK3CG, PIK3R3, PIK3R4, PIK3R5, PIK3R6, PIK3R1, PIK3R2, MAP3K5, NFKB1, MAPK8, MAPK9, MAPK10

Caption: Integration of redox signaling. An increase of reactive oxygen species (ROS) can result in either cell survival or cell death, depending on the integration of the proapoptotic and antiapoptotic signals. The levels and durations of ROS stress determine the activation or inhibition of each signal-transduction pathway. The crosstalk between PI3K/Akt and stress-responsive MAPK pathway (SAPK) serves as an example. A low level or transient increase of ROS can activate PI3K/Akt, leading to cell survival through NF-κB. The predominant survival signals of the Akt and NF-κB pathways prevent cell death by inhibiting ASK1 and JNK, respectively. However, a high level of ROS causes a sustained activation of the ASK1-JNK cascade and inactivation of PI3K/Akt and NF-κB due to protein oxidation, leading to cell death.
